Organism: Stenotrophomonas maltophilia (strain K279a)

Sub-pathway: pyridoxine 5'-phosphate from D-erythrose 4-phosphate
Step 3 of 5: Phosphoserine aminotransferase, gene serC (Smlt3098), UniProt B2FKF0, EC 2.6.1.52
  O-phospho-L-serine + 2-oxoglutarate = 3-phosphooxypyruvate + L-glutamate [RHEA:14329]
  4-(phosphooxy)-L-threonine + 2-oxoglutarate = (R)-3-hydroxy-2-oxo-4-phosphooxybutanoate + L-glutamate [RHEA:16573]
  Cofactors: pyridoxal 5'-phosphate
  Location: Cytoplasm
  Evidence for the pathway: by sequence model
Step 4 of 5: 4-hydroxythreonine-4-phosphate dehydrogenase, gene pdxA (Smlt0819), UniProt B2FPG6, EC 1.1.1.262
  4-(phosphooxy)-L-threonine + NAD(+) = 3-amino-2-oxopropyl phosphate + CO2 + NADH [RHEA:32275]
  Cofactors: Zn(2+), Mg(2+), Co(2+)
  Location: Cytoplasm
  Function: Catalyzes the NAD(P)-dependent oxidation of 4-(phosphooxy)-L-threonine (HTP) into 2-amino-3-oxo-4-(phosphooxy)butyric acid which spontaneously decarboxylates to form 3-amino-2-oxopropyl phosphate (AHAP).
  Evidence for the pathway: by sequence model

Pathway: pyridoxine 5'-phosphate biosynthesis (cofactor biosynthesis) in Stenotrophomonas maltophilia (strain K279a).
